Adenosine receptor A1 (gene ADORA1, UniProt P30542, HMDBP01650, locus 1q32.1)

Organism: Homo sapiens
Type: enzyme
Location: Cell membrane; Multi-pass membrane protein
General function: Involved in G-protein coupled receptor protein signaling pathway
Specific function: Receptor for adenosine. The activity of this receptor is mediated by G proteins which inhibit adenylyl cyclase
Domains: 7tm_1 (PF00001)

Associated metabolites
Gabapentin; Imipramine; Caffeine (PMID 16702031, 17372967, 17126319, 17162470, 17085856, 11752352); Adenosine (PMID 20370662, 20370661, 17321471, 20136829, 17438146, 17442976); Theophylline (PMID 14992338, 3588607); Dyphylline (PMID 2997628); Pentoxifylline (PMID 3588607); Theobromine (PMID 12602592, 16702031, 17372967, 17126319, 17162470, 17085856, 15095008, 3588607)

Gene Ontology
Component: membrane part; integral to membrane; intrinsic to membrane; cell part
Function: adenosine receptor activity, g-protein coupled; nucleotide receptor activity, g-protein coupled; purinergic nucleotide receptor activity, g-protein coupled; g-protein coupled receptor activity; transmembrane receptor activity; receptor activity; signal transducer activity; molecular transducer activity
Process: g-protein coupled receptor protein signaling pathway; cell surface receptor linked signaling pathway; signaling pathway; signaling

References
PMID 14702039, PMID 15489334, PMID 16710414, PMID 16959974, PMID 1530647, PMID 1339301, PMID 8300646